Rpgrip1 (MGI:MGI:1932134)
Organism: Mus musculus
Type: Gene Ontology causal activity model

Annotated activities:
- Rpgrip1 acts causally upstream of or within eye photoreceptor cell development [mutant phenotype: PMID 12651948]
- Rpgrip1 acts causally upstream of or within retina development in camera-type eye (results in development of retina) [mutant phenotype: PMID 21052544]
- Rpgrip1 acts causally upstream of or within visual perception [mutant phenotype: PMID 12651948]
- Rpgrip1 acts causally upstream of or within neural precursor cell proliferation [mutant phenotype: PMID 18297065]
- Rpgrip1 has protein binding; input Rpgr [physical interaction: PMID 11104772]
- Rpgrip1 has protein binding; input Rpgrip1 [physical interaction: PMID 11104772]
Other statements:
- Rpgrip1 (located in axoneme) [direct assay: PMID 11104772]
- Rpgrip1 (located in cilium) [direct assay: PMID 12651948]
- Rpgrip1 (located in non-motile cilium (part of photoreceptor cell)) [direct assay: PMID 20592197]